Koduru2022 - Lactobacillus casei BL23 (BioModels MODEL2210190002): Peptidoglycan biosynthesis
Organism: Lacticaseibacillus casei BL23
16 reactions and 13 genes.

1. D-alanyl-aminopeptidase (ALAALAD), EC 3.4.17.14
   D Alanyl D alanine + H2O -> 2 D-Alanine  (cytoplasm)
   Genes: COBRAProtein85 [LCABL_RS06130] or COBRAProtein86 [LCABL_RS12265]

2. D-alanyl-D-alanine carboxypeptidase (DADACBXP), EC 3.4.17.8
   H2O + UDP-N-acetylmuramoyl-L-alanyl-D-glutamyl-meso-2,6-diaminopimeloyl-D-alanyl-D-alanine <-> D-Alanine + UDP-N-acetylmuramoyl-L-alanyl-D-gamma-glutamyl-meso-2,6-diaminopimelate-D-alanine  (cytoplasm)
   Genes: COBRAProtein576 [LCABL_RS01050]

3. UDP-N-acetylmuramoyl-L-alanyl-D-glutamate-lysine synthetase (alpha-glutamate) (UAAGLS1), EC 6.3.2.7
   ATP + L-Lysine + UDP-N-acetylmuramoyl-L-alanyl-D-glutamate -> ADP + 2 H+ + Phosphate + UDP-N-acetylmuramoyl-L-alanyl-D-glutamyl-L-lysine  (cytoplasm)
   Genes: COBRAProtein516 [LCABL_RS06740]

4. UDP N acetylmuramoyl L alanyl D glutamyl L lysyl D alanyl D alanine synthetase alpha glutamate (UGLDDS1), EC 6.3.2.10
   D Alanyl D alanine + ATP + UDP-N-acetylmuramoyl-L-alanyl-D-glutamyl-L-lysine -> ADP + Phosphate + UDP-N-acetylmuramoyl-L-alanyl-D-glutamyl-L-lysy-D-alanyl-D-alanine  (cytoplasm)
   Genes: COBRAProtein528 [LCABL_RS13335]

5. phospho N acetylmuramoyl pentapeptide transferase alpha glutamate (PAPPT1), EC 2.7.8.13
   UDP-N-acetylmuramoyl-L-alanyl-D-glutamyl-L-lysy-D-alanyl-D-alanine + Undecaprenyl phosphate -> Undecaprenyl diphospho N acetylmuramoyl L alanyl D glutamyl L lysyl D alanyl D alanine + UMP  (cytoplasm)

6. UDP N acetylglucosamine N acetylmuramyl pentapeptide pyrophosphoryl undecaprenol N acetylglucosamine transferase (UAGPT3), EC 2.4.1.227
   Undecaprenyl diphospho N acetylmuramoyl L alanyl D glutamyl L lysyl D alanyl D alanine + UDP-N-acetyl-D-glucosamine -> H+ + Undecaprenyl diphospho N acetylmuramoyl N acetylglucosamine L alanyl D glutamyl L lysyl D alanyl D alanine + UDP  (cytoplasm)
   Genes: COBRAProtein518 [LCABL_RS07340]

7. peptidoglycan glycosyltransferase (PPTGS), EC 2.4.1.129
   Undecaprenyl diphospho N acetylmuramoyl N acetylglucosamine L alanyl D glutamyl L lysyl D alanyl D alanine -> peptido_LCA + Undecaprenyl diphosphate  (cytoplasm)
   Genes: (COBRAProtein24 [LCABL_RS08320] and COBRAProtein26 [LCABL_RS09500] and COBRAProtein23 [LCABL_RS07325]) or (COBRAProtein24 [LCABL_RS08320] and COBRAProtein26 [LCABL_RS09500] and COBRAProtein25 [LCABL_RS09175])

8. undecaprenyl-diphosphatase (UDCPDP), EC 3.6.1.27
   H2O + Undecaprenyl diphosphate -> H+ + Phosphate + Undecaprenyl phosphate  (cytoplasm)
   Genes: COBRAProtein522 [LCABL_RS05030]

9. phospho-N-acetylmuramoyl-pentapeptide-transferase (meso-2 (PAPPT5), EC 2.7.8.13
   Undecaprenyl phosphate + UDP-N-acetylmuramoyl-L-alanyl-D-glutamyl-meso-2,6-diaminopimeloyl-D-alanyl-D-lactate -> Undecaprenyl-diphospho-N-acetylmuramoyl-L-alanyl-D-glutamyl-meso-2,6-diaminopimeloyl-D-alanyl-D-lactate + UMP  (cytoplasm)
   Genes: COBRAProtein406 [LCABL_RS07330]

10. UDP-N-acetylglucosamine-N-acetylmuramyl-(pentapeptide)pyrophosphoryl-undecaprenol N-acetylglucosamine transferase (UAGPT5), EC 2.4.1.227
   UDP-N-acetyl-D-glucosamine + Undecaprenyl-diphospho-N-acetylmuramoyl-L-alanyl-D-glutamyl-meso-2,6-diaminopimeloyl-D-alanyl-D-lactate -> H+ + Undecaprenyl-diphospho-N-acetylmuramoyl-(N-acetylglucosamine)-L-alanyl-D-glutamyl-meso-2,6-diaminopimeloyl-D-alanyl-D-lactate + UDP  (cytoplasm)
   Genes: COBRAProtein518 [LCABL_RS07340]

11. peptidoglycan glycosyltransferase (PGGT4), EC 2.4.1.129
   Undecaprenyl-diphospho-N-acetylmuramoyl-(N-acetylglucosamine)-L-alanyl-D-glutamyl-meso-2,6-diaminopimeloyl-D-alanyl-D-lactate -> peptidoglycan with D-lac as C-terminal residue to form pentadepsipeptide + Undecaprenyl diphosphate  (cytoplasm)
   Genes: (COBRAProtein24 [LCABL_RS08320] and COBRAProtein26 [LCABL_RS09500] and COBRAProtein23 [LCABL_RS07325]) or (COBRAProtein24 [LCABL_RS08320] and COBRAProtein26 [LCABL_RS09500] and COBRAProtein25 [LCABL_RS09175])

12. UDP-N-acetylglucosamine 1-carboxyvinyltransferase (UAGCVT), EC 2.5.1.7
   Phosphoenolpyruvate + UDP-N-acetyl-D-glucosamine -> Phosphate + UDP-N-acetyl-3-O-(1-carboxyvinyl)-D-glucosamine  (cytoplasm)
   Genes: COBRAProtein517 [LCABL_RS13365]

13. undecaprenyldiphospho-muramoylpentapeptide beta-N-acetylglucosaminyltransferase (UAGPT2), EC 2.4.1.227
   Undecaprenyl-diphospho-N-acetylmuramoyl-L-alanyl-gamma-D-glutamyl-L-lysyl-D-alanyl-D-alanine + UDP-N-acetyl-D-glucosamine -> H+ + Undecaprenyl-diphospho-N-acetylmuramoyl-(N-acetylglucosamine)-L-alanyl-gamma-D-glutamyl-L-lysyl-D-alanyl-D-alanine + UDP  (cytoplasm)
   Genes: COBRAProtein518 [LCABL_RS07340]

14. undecaprenol kinase (UDCPK), EC 2.7.1.66
   ATP + Undecaprenol -> ADP + H+ + Undecaprenyl phosphate  (cytoplasm)
   Genes: COBRAProtein522 [LCABL_RS05030]

15. UDP-N-acetylmuramoyl-L-alanyl-D-glutamyl-L-lysine:alanyl-D-alanine ligase (ADP-forming) (UGLDDS2), EC 6.3.2.10
   D Alanyl D alanine + ATP + UDP-N-acetylmuramoyl-L-alanyl-gamma-D-glutamyl-L-lysine -> ADP + H+ + Phosphate + UDP-N-acetylmuramoyl-L-alanyl-gamma-D-glutamyl-L-lysyl-D-alanyl-D-alanine  (cytoplasm)
   Genes: COBRAProtein528 [LCABL_RS13335]

16. serine-type D-Ala-D-Ala carboxypeptidase (SDADACP), EC 3.4.16.4
   H2O + peptido1_LCA -> D-Alanine + peptido_LCA  (cytoplasm)
   Genes: COBRAProtein576 [LCABL_RS01050]

Genes: COBRAProtein24, COBRAProtein26, COBRAProtein23, COBRAProtein25, COBRAProtein85, COBRAProtein86, COBRAProtein406, COBRAProtein516, COBRAProtein517, COBRAProtein518, COBRAProtein522, COBRAProtein528, COBRAProtein576